Pyridoxine 5'-phosphate biosynthesis in Campylobacter hominis (strain ATCC BAA-381 / DSM 21671 / CCUG 45161 / LMG 19568 / NCTC 13146 / CH001A)

Class: Cofactor biosynthesis

Sub-pathway: pyridoxine 5'-phosphate from D-erythrose 4-phosphate
Step 5 of 5: Pyridoxine 5'-phosphate synthase, gene pdxJ (CHAB381_1714), UniProt A7I3Y5, EC 2.6.99.2
  3-amino-2-oxopropyl phosphate + 1-deoxy-D-xylulose 5-phosphate = pyridoxine 5'-phosphate + phosphate + 2 H2O + H(+) [RHEA:15265]
  Location: Cytoplasm
  Function: Catalyzes the complicated ring closure reaction between the two acyclic compounds 1-deoxy-D-xylulose-5-phosphate (DXP) and 3-amino-2-oxopropyl phosphate (1-amino-acetone-3-phosphate or AAP) to form pyridoxine 5'-phosphate (PNP) and inorganic phosphate.
  Evidence for the pathway: by sequence model
